MNXR106664: acetyl-CoA:malonate CoA-transferase

Reaction: acetyl-CoA + malonate = malonyl-CoA + acetate
Mass and charge balanced.
Compounds:
- acetyl-CoA (MNXM1104266; chebi:57288), C23H34N7O17P3S, charge -4, SMILES CC(=O)SCCNC(=O)CCNC(=O)[C@H](O)C(C)(C)COP(=O)([O-])OP(=O)([O-])OC[C@H]1O[C@@H](N2C=NC3=C2N=CN=C3N)[C@H](O)[C@@H]1OP(=O)([O-])[O-]
- malonate (MNXM730881; chebi:15792), C3H2O4, charge -2, SMILES O=C([O-])CC(=O)[O-]
- malonyl-CoA (MNXM1106093; chebi:57384), C24H33N7O19P3S, charge -5, SMILES CC(C)(COP(=O)([O-])OP(=O)([O-])OC[C@H]1O[C@@H](N2C=NC3=C2N=CN=C3N)[C@H](O)[C@@H]1OP(=O)([O-])[O-])[C@@H](O)C(=O)NCCC(=O)NCCSC(=O)CC(=O)[O-]
- acetate (MNXM26; chebi:30089), C2H3O2, charge -1, SMILES CC(=O)[O-]
EC numbers: 2.8.3.3 (malonate CoA-transferase)

The same reaction in each source database:
- KEGG R00743 (acetyl-CoA:malonate CoA-transferase): Acetyl-CoA + Malonate <=> Acetate + Malonyl-CoA
- MetaCyc MALONATE-COA-TRANSFERASE-RXN: acetyl-CoA + malonate => acetate + malonyl-CoA
- Rhea 18817: malonate + acetyl-CoA = acetate + malonyl-CoA
- ModelSEED rxn00534 (Acetyl-CoA:malonate CoA-transferase; R00743; acetyl-CoA:malonate CoA-transferase; malonate CoA-transferase; malonate coenzyme A-transferase): Acetyl-CoA + Malonate = Acetate + Malonyl-CoA
